Proposed model for FoxO3a role in tamoxifen resistant BCCs
FoxO3a as a Positive Prognostic Marker and a Therapeutic Target in Tamoxifen-Resistant Breast Cancer. Michele Pellegrino, et al. Cancers (Basel). 2019 Dec;11(12):1858. PMC6966564, F7

Proposed model for FoxO3a role in tamoxifen resistant BCCs. The hyper-activated AKT (1) and ERK (2) pathways in TamR cells cause (3) FoxO3a sustained phosphorylation, leading to (4) its proteasomal degradation. (5) The AED LTG restores the response to tamoxifen in TamR BC by inducing FoxO3a. This occurs since LTG, inhibiting the PI3K/Akt pathway (6), re-activates FoxO3a (7), increasing its own transcription (8) [].

Possible Homo sapiens genes, matched automatically to the figure's text: AKT2, AKT3, AKT1, MAPK3, MAPK1, FOXO3, FOXO6, FOXO1, FOXO4
